Pathway: L-arginine biosynthesis
Organism: Talaromyces marneffei (strain ATCC 18224 / CBS 334.59 / QM 7333) (Penicillium marneffei)

Class: Amino-acid biosynthesis

Sub-pathway: L-ornithine and N-acetyl-L-glutamate from L-glutamate and N(2)-acetyl-L-ornithine (cyclic)
Step 1 of 1: Arginine biosynthesis bifunctional protein ArgJ, mitochondrial, gene PMAA_083870, UniProt B6QFZ6, EC 2.3.1.35, 2.3.1.1
  N(2)-acetyl-L-ornithine + L-glutamate = N-acetyl-L-glutamate + L-ornithine [RHEA:15349]
  L-glutamate + acetyl-CoA = N-acetyl-L-glutamate + CoA + H(+) [RHEA:24292]
  Location: Mitochondrion matrix
  Evidence for the pathway: by sequence model

Sub-pathway: N(2)-acetyl-L-ornithine from L-glutamate
Step 1 of 4: Arginine biosynthesis bifunctional protein ArgJ, mitochondrial, gene PMAA_083870, UniProt B6QFZ6, EC 2.3.1.35, 2.3.1.1
  N(2)-acetyl-L-ornithine + L-glutamate = N-acetyl-L-glutamate + L-ornithine [RHEA:15349]
  L-glutamate + acetyl-CoA = N-acetyl-L-glutamate + CoA + H(+) [RHEA:24292]
  Location: Mitochondrion matrix
  Evidence for the pathway: by sequence model
Step 1 of 4: Amino-acid acetyltransferase, mitochondrial, gene arg2, UniProt B6QS64, EC 2.3.1.1
  L-glutamate + acetyl-CoA = N-acetyl-L-glutamate + CoA + H(+) [RHEA:24292]
  Location: Mitochondrion
